The O-antigen Polymerase (OAP) Family (TC 9.B.67)
=================================================

Transporter Classification Database family. Class 9: Incompletely Characterized Transport Systems; subclass 9.B: Putative transport proteins. Superfamily: O-Antigen Polymerase (OAPol) Superfamily. 40 transport systems.

9.B.67.1.1  The putative HCO3-:Na+ symporter, IctB CyanobacteriaIctB of Synechococcus sp. strain PCC7942 (AAB08477)
  Substrates: sodium(1+), hydrogencarbonate
  Protein: P72547 - IctB - Synechococcus sp. (strain PCC 7942) (Anacystis nidulans R2) - 10 TMS - Cell outer membrane
  PMIDs: 9688546
  Pfam: PF04932

9.B.67.1.2  Uncharacterized protein of the O-antigen polymerase (OAP) family; of 397 aas and 11 or 12 TMSs.
  Example: Uncharacterized protein of Streptococcus pneumoniae [Firmicutes]
  Protein: Q97NW6 - Putative uncharacterized protein - Streptococcus pneumoniae serotype 4 (strain ATCC BAA-334 / TIGR4) - 11 TMS

9.B.67.1.3  Uncharacterized protein
  Example: UP of Pelotomaculum thermopropionicum [Firmicutes]
  Protein: A5CZ17 - Uncharacterized protein - Pelotomaculum thermopropionicum (strain DSM 13744 / JCM 10971 / SI) - 16 TMS

9.B.67.1.4  Uncharacterized protein of 634 aas and 13 or 14 TMSs.
  Example: UP of Lentisphaera araneosa [Lentisphaerae]
  Protein: A6DTT7 - Uncharacterized protein - Lentisphaera araneosa HTCC2155 - 13 TMS

9.B.67.1.5  Uncharacterized protein of 450 aas and 10 TMSs.
  Example: UP of Candidatus Beckwithbacteria bacterium
  Protein: AKM78992.1 - O-antigen polymerase - Candidatus Beckwithbacteria bacterium GW2011_GWC1_49_16 - 10 TMS

9.B.67.2.1  O-antigen polymerase, RfcBacteriaRfc of E. coli (P37748)
  Protein: wbbH (P37748) - Putative O-antigen polymerase - Escherichia coli (strain K12) - 12 TMS - Cell inner membrane / Multi-pass membrane protein
  PMIDs: 7517390, 7517391, 9097040, 9278503, 16738553, 15919996

9.B.67.2.2  Oligosaccharide repeat unit polymerase, Wzy
  Example: Wzy of Streptococcus pneumoniae [Firmicutes]
  Substrates: oligosaccharide
  Protein: B1RYU6 - Oligosaccharide repeat unit polymerase Wzy - Streptococcus pneumoniae CDC1873-00 - 13 TMS

9.B.67.2.3  Uncharacterized protein, MutG of 398 aas
  Example: MutG of Neisseria wadsworthii [Proteobacteria]
  Protein: G4CM01 - MutG family lantibiotic protection ABC superfamily ATP binding cassette transporter permease - Neisseria wadsworthii 9715 - 12 TMS

9.B.67.2.4  Uncharacterized protein of 427 aas
  Example: UP of Deinococcus deserti [Deinococcus/Thermus]
  Protein: C1CYL3 - Uncharacterized protein - Deinococcus deserti (strain VCD115 / DSM 17065 / LMG 22923) - 13 TMS

9.B.67.3.1  O-antigen polymerase, WzyBacteriaWzy of E. coli (AAV85961)
  Protein: wzy (Q58YW1) - O-antigen polymerase - Escherichia coli - 12 TMS - Cell inner membrane / Multi-pass membrane protein
  PMIDs: 15778030

9.B.67.3.2  Hypothetical protein (H.P.) (460 aas; 14 TMSs)
  Example: H.P. of Bacteroides uniformis (A7V2W2) [Bacteria]
  Protein: A7V2W2 - Putative uncharacterized protein - Bacteroides uniformis ATCC 8492 - 14 TMS

9.B.67.3.3  Uncharacterized protein of 441 aas
  Example: UP of Bacteroides fluxus [Bacteroidetes]
  Protein: F3PUJ6 - Conserved domain protein - Bacteroides fluxus YIT 12057 - 14 TMS

9.B.67.3.4  Uncharacterized protein of 432 aas
  Example: UP of Acinetobacter haemolyticus [Proteobacteria]
  Protein: D4XL70 - Uncharacterized protein - Acinetobacter haemolyticus ATCC 19194 - 13 TMS

9.B.67.3.5  Uncharacterized protein of 454 aas
  Example: UP OF Bacteroides oleiciplenus [Bacteroidetes]
  Protein: K9DVP8 - Uncharacterized protein - Bacteroides oleiciplenus YIT 12058 - 12 TMS

9.B.67.3.6  Uncharacterized protein of 369 aas
  Example: UP of Fervidobacterium pennivorans [Thermatogae]
  Protein: H9U9S7 - Uncharacterized protein - Fervidobacterium pennivorans (strain DSM 9078 / Ven5) - 12 TMS

9.B.67.3.7  O-antigen lipopolysaccharide polymerase of the Wzy family, of 447 aas and 14 TMSs.
  Example: Wzy homologue of E. coli
  Protein: N2S065 - O-antigen polysaccharide polymerase Wzy family protein - Escherichia coli BCE030_MS-09 - 14 TMS

9.B.67.3.8  Oligosaccharide repeat unit polymerase of 449 aas and 11 or 12 TMSs. This protein shows significant sequence similarity with 9.A.29.2.1.
  Example: Bacteria Proteobacteria Polymerase of Photobacterium sanctipauli
  Protein: WP_107271990.1 - oligosaccharide repeat unit polymerase - Photobacterium sanctipauli - 12 TMS

9.B.67.4.1  O-antigen polymerase, WaaLBacteriaWaaL of Vibrio cholerae (AAL70926)
  Protein: Q7B9Z6 - WaaL - Vibrio cholerae - 11 TMS - Cell inner membrane / Multi-pass membrane protein
  PMIDs: 11953379, 10952301
  Pfam: PF04932

9.B.67.4.2  Putative O-antigen ligase of 442 aas and 9 - 10 TMSs
  Example: O-antigen ligase of Leptospira biflexa [Spirochaeta]
  Protein: B0SEF1 - O-antigen ligase - Leptospira biflexa serovar Patoc (strain Patoc 1 / Ames) - 9 TMS

9.B.67.4.3  Putative O-antigen ligase, WaaL, of 419 aas and 11 TMSs.
  Example: WaaL of Bdellovibrio bacteriovorus
  Protein: Q6MMF8 - Q6MMF8_BDEBA Putative O-antigen ligase WaaL - Bdellovibrio bacteriovorus - 11 TMS

9.B.67.4.4  Uncharacterized O-antigen polymerase homologue of 528 aas and 12 TMSs.
  Example: UP of Candidatus Saccharibacteria bacterium
  Protein: akm79372

9.B.67.4.5  Uncharacterized O-antigen polymerase homologue of 435 aas and 12 TMSs
  Example: UP of Candidatus saccharibacteria bacterium
  Protein: AKM80558 - AKM80558.1 membrane protein of unknown function - Candidatus Saccharibacteria bacterium GW2011_GWC2_44_17 - 12 TMS

9.B.67.5.1  O-antigen polymerase, RfaL (WaaL). A 12 TMS topology has been confirmed (Pan et al., 2012).
  Example: RfaL of E. coli (AAB18599) [Bacteria]
  Protein: waaL (P27243) - O-antigen ligase - Escherichia coli (strain K12) - 12 TMS - Cell inner membrane / Multi-pass membrane protein
  PMIDs: 1624462, 8041620, 9278503, 16738553, 15919996
  Pfam: PF04932

9.B.67.6.1  Uncharacterized protein of 471 aas and 11 putative TMSs.
  Example: UP of Porphyromonas gingivalis [Bacteroidetes]
  Protein: Q7MVK6 - Uncharacterized protein - Porphyromonas gingivalis (strain ATCC BAA-308 / W83) - 11 TMS

9.B.67.6.2  WzyC O-antigen ligase family member of 395 aas
  Example: WzyC homologue of Microscilla marina [Bacteroidetes]
  Protein: A1ZI80 - Membrane protein, putative - Microscilla marina ATCC 23134 - 11 TMS

9.B.67.6.3  Uncaracterized protein of 395 aas
  Example: UP of Pseudomonas putida (Arthrobacter siderocapsulatus) [Proteobacteria]
  Protein: Q9Z404 - Putative uncharacterized protein ttn - Pseudomonas putida - 9 TMS

9.B.67.6.4  Uncharacterized protein of 406 aas
  Example: UP of Cellulophaga lytica [Bacteroidetes]
  Protein: F0RHE6 - Uncharacterized protein - Cellulophaga lytica (strain ATCC 23178 / DSM 7489 / JCM 8516 / NBRC 14961 / NCIMB 1423 / VKM B-1433 / Cy l20) - 11 TMS

9.B.67.6.5  Uncharacterized protein of 454 aas
  Example: UP of Gillisia limnaea [Bacteroidetes]
  Protein: H2BUR8 - Uncharacterized protein - Gillisia limnaea DSM 15749 - 9 TMS

9.B.67.6.6  O-antigen polymerase of 398 aas
  Example: UP of Chlorobium phaeobacteroides [Chlorobi]
  Protein: B3ELM8 - O-antigen polymerase - Chlorobium phaeobacteroides (strain BS1) - 10 TMS

9.B.67.6.7  Uncharacterized protein of 445 aas
  Example: UP of Fulvivirga imtechensis [Bacteroidetes]
  Protein: L8JIE2 - Uncharacterized protein - Fulvivirga imtechensis AK7 - 12 TMS

9.B.67.6.8  O-antigen polymerase of 426 aas and 10 TMSs.
  Example: O-antigen polymerase of Nitrobacter winogradskyi
  Protein: Q3SPX7 - O-antigen polymerase - Nitrobacter winogradskyi (strain ATCC 25391 / DSM 10237 / CIP 104748 / NCIMB 11846 / Nb-255) - 9 TMS

9.B.67.6.9  O-antigen ligase (polymerase) of 747 aas and 13 TMSs. Has an N-terminal domain belonging to the PgIL_A superfamily and the C-terminal Trp repeat domain called YfgC.
  Example: Polysaccharide ligase of Candidatus Wolfebacteria bacterium
  Substrates: polysaccharide
  Protein: AKM77831.1 - hypothetical protein UX70_C0001G0093 - Candidatus Wolfebacteria bacterium GW2011_GWB1_47_1 - 13 TMS

9.B.67.7.1  Uncharacterized protein of 444 aas and 10 or 11 TMSs.
  Example: UP of Actinomyces johnsonii [Actinobacteria]
  Protein: U1PW76 - Tat pathway signal sequence domain protein - Actinomyces johnsonii F0510 - 9 TMS

9.B.67.7.2  Uncharacterized protein of 400 aas and 10 putative TMSs.
  Example: UP of Mycobacterium smegmatis [Actinobacteria]
  Protein: L8F4M3 - Uncharacterized protein - Mycobacterium smegmatis MKD8 - 10 TMS

9.B.67.7.3  O-antigen polymerase of 405 aas and 9 or 10 TMSs.
  Example: Polymerase of Xanthomonas campestris [Proteobacteria]
  Protein: G0CA41 - O-Antigen Polymerase family - Xanthomonas campestris pv. raphani 756C - 9 TMS

9.B.67.7.4  Uncharacterized protein of 471 aas and 11 TMSs.
  Example: UP of Methylococcus capsulatus [Proteobacteria]
  Protein: Q609S8 - Putative membrane protein - Methylococcus capsulatus (strain ATCC 33009 / NCIMB 11132 / Bath) - 11 TMS

9.B.67.8.1  Uncharacterized protein of 446 aas and 10 TMSs in an apparent 4 + 4 + 2 arrangement.
  Example: UP of Bifidobacterium catenulatum
  Protein: B6XVH9 - Uncharacterized protein - Bifidobacterium catenulatum DSM 16992 = JCM 1194 = LMG 11043 - 10 TMS

9.B.67.8.2  O-antigen ligase of 478 aas and 10 TMSs in an 8 + 2 arrangement.
  Example: O-antigen ligase of Paenibacillus sp. NFR01
  Protein: SET99644.1 - O-antigen ligase - Paenibacillus sp. NFR01 - 9 TMS

9.B.67.8.3  Uncharacterized protein of 419 aas and 10 TMSs
  Example: UP of Marinitoga piezophila
  Protein: H2J8A7 - Uncharacterized protein - Marinitoga piezophila (strain DSM 14283 / JCM 11233 / KA3) - 10 TMS

9.B.67.8.4  Casular polysaccharide biosynthesis protein, CpsH, of 365 aas and 9 or 10 TMSs.
  Example: CphH of Streptococcus agalactiae
  Protein: Q93TI8 - Capsular biosynthesis protein CpsH - Streptococcus agalactiae - 9 TMS